Pathway: alpha-ribazole biosynthesis
Organism: Pseudomonas putida (strain W619)

Class: Nucleoside biosynthesis

Sub-pathway: alpha-ribazole from 5,6-dimethylbenzimidazole
Step 1 of 2: Nicotinate-nucleotide--dimethylbenzimidazole phosphoribosyltransferase, gene cobT (PputW619_1238), UniProt B1J1N8, EC 2.4.2.21
  5,6-dimethylbenzimidazole + nicotinate beta-D-ribonucleotide = alpha-ribazole 5'-phosphate + nicotinate + H(+) [RHEA:11196]
  Function: Catalyzes the synthesis of alpha-ribazole-5'-phosphate from nicotinate mononucleotide (NAMN) and 5,6-dimethylbenzimidazole (DMB).
  Evidence for the pathway: by sequence model
